Xcl1 (MGI:MGI:104593)
GO-CAM causal activity model. Organism: Mus musculus.

Annotated activities:
- Xcl1 acts causally upstream of or within release of sequestered calcium ion into cytosol (occurs in precursor B cell) [PMID 10518929]
- Xcl1 acts causally upstream of or within chemotaxis (occurs in precursor B cell) [PMID 10518929]